Participants:
- (9Z,12Z)-octadecadienoate [linoleate]: CHEBI:30245; formula C18H31O2, charge -1; SMILES CCCCC/C=C\C/C=C\CCCCCCCC(=O)[O-]
- H2O [water]: CHEBI:15377; formula H2O, charge 0; SMILES O
- (12Z)-10-hydroxyoctadecenoate [(12Z)-10-hydroxyoctadec-12-enoate]: CHEBI:195300; formula C18H33O3, charge -1; SMILES CCCCC/C=C\CC(O)CCCCCCCCC(=O)[O-]
Reaction SMILES (left to right): CCCCC/C=C\C/C=C\CCCCCCCC(=O)[O-].[H]O[H]>>CCCCC/C=C\CC(O)CCCCCCCCC(=O)[O-]
Status: approved, chemically balanced.

Enzymes curated in Swiss-Prot (2 proteins, 2 organisms):
- Lactobacillus acidophilus (strain ATCC 700396 / NCK56 / N2 / NCFM): LBA0649, Fatty acid double-bond hydratase (Q5FL96; physiological direction left-to-right; experimental; PMID:22955678, PMID:23519674)
- Streptococcus pyogenes serotype M49 (strain NZ131): sph, Oleate hydratase (B5XK69; physiological direction left-to-right; experimental; PMID:20145247)

Literature: PMID:20145247

These participants make up RHEA:76599: (9Z,12Z)-octadecadienoate + H2O = (12Z)-10-hydroxyoctadecenoate
Cross-references: MetaCyc RXN-22219
General form of 1 reaction(s):
- (9Z,12Z)-octadecadienoate + H2O = (10S)-hydroxy-(12Z)-octadecenoate (RHEA:75723)
